imidazole
Rattus norvegicus, Comparative Toxicogenomics Database, MeSH C029899

Imidazole results in increased expression of mRNA:
- Gsta2, Gsta3, Gstm1, Gsta5 (PMID 8951341)

Imidazole results in increased expression of protein:
- Cyp2e1 (PMID 3337723)

Effects on cell and tissue processes:
- imidazole results in decreased vasoconstriction, in Muscle, Skeletal, Blood Vessels (PMID 10729242)
- [Platelet Activating Factor co-treated with imidazole] results in increased vasodilation, in Muscle, Skeletal, Blood Vessels (PMID 10729242)
